MNXR195779: 3,4-Dihydroxy-L-phenylalanine:oxygen 2,3-oxidoreductase (recyclizing)

Reaction: NADH + Stizolobinic acid = 5-(L-Alanin-3-yl)-2-hydroxy-cis,cis-muconate 6-semialdehyde + NAD(+)
Mass and charge balanced.
Compounds:
- NADH (MNXM10; chebi:57945), C21H27N7O14P2, charge -2, SMILES NC(=O)C1=CN([C@@H]2O[C@H](COP(=O)([O-])OP(=O)([O-])OC[C@H]3O[C@@H](N4C=NC5=C4N=CN=C5N)[C@H](O)[C@@H]3O)[C@@H](O)[C@H]2O)C=CC1
- Stizolobinic acid (MNXM1108404; chebi:181950), C9H9NO6, charge 0, SMILES N[C@@H](CC1=CC=C(C(=O)O)OC1=O)C(=O)O
- 5-(L-Alanin-3-yl)-2-hydroxy-cis,cis-muconate 6-semialdehyde (MNXM1368853; seedM:cpd02915), C9H10NO6, charge -1, SMILES [NH3+][C@@H](CC(C=O)C=CC(=O)C(=O)[O-])C(=O)[O-]
- NAD(+) (MNXM8; chebi:57540), C21H26N7O14P2, charge -1, SMILES NC(=O)C1=CC=C[N+]([C@@H]2O[C@H](COP(=O)([O-])OP(=O)([O-])OC[C@H]3O[C@@H](N4C=NC5=C4N=CN=C5N)[C@H](O)[C@@H]3O)[C@@H](O)[C@H]2O)=C1
EC numbers: 1.13.11.30 (stizolobinate synthase)

The same reaction in each source database:
- ModelSEED rxn03155 (3,4-Dihydroxy-L-phenylalanine:oxygen 2,3-oxidoreductase (recyclizing); (recyclizing); 3,4-Dihydroxy-L-phenylalanine:oxygen 2,3-oxidoreductase; R04600): NAD + 5-(L-Alanin-3-yl)-2-hydroxy-cis,cis-muconate 6-semialdehyde = NADH + H+ + Stizolobinate
